A human gene variant entry

Variations
  mutations; OmimVar: 603506

Networks
  WNT signaling (nt06505)

Diseases
  Osteopetrosis (H00436)
  Osteoporosis-pseudoglioma syndrome (H00451)
  Familial exudative vitreoretinopathy (H00589)
  Osteoporosis (H01593)
  Hyperostosis corticalis generalisata (H01774)

Name of this variant: LRP5 mutation
KEGG variant 4041v1, Homo sapiens
Type: Loss of function
Gene: LRP5  LDL receptor related protein 5

References
  Martinez-Gil N et al. Wnt Pathway Extracellular Components and Their Essential Roles in Bone Homeostasis. Genes (Basel) 13:138 (2022) doi:10.3390/genes13010138
  Huybrechts Y et al. WNT Signaling and Bone: Lessons From Skeletal Dysplasias and Disorders. Front Endocrinol (Lausanne) 11:165 (2020) doi:10.3389/fendo.2020.00165
